Subunit: RXRA
Organism: Homo sapiens

Complexes listed under this subunit:
1. RXRA, PPARA [KEGG-MEDICUS]
2. RXRA, PPARG [KEGG-MEDICUS]
3. RXRA x2, NR1H4 x2 [PDB; PDB:8hbm]
4. RAreceptor_RXRA: RXRA, CRABP2 [CellChatDB, CellPhoneDB]
5. RAreceptor_RARA_RXRA: RARA, RXRA, CRABP2 [CellChatDB, CellPhoneDB]
6. RXRalpha-PXR nuclear receptor complex: NR1I2 x2, RXRA x2 [ComplexPortal, PDB, SPIKE; PMID 23602807, 14755292; PDB:4j5w]
7. RXRalpha-TRalpha nuclear hormone receptor complex: THRA, RXRA [ComplexPortal; PMID 14755292, 22474364, 21804933; PDB:3uvv]
8. RXRalpha-LXRbeta nuclear hormone receptor complex: RXRA, NR1H2 [ComplexPortal; PMID 14755292, 16107141, 18800767, 25271621]
9. RXRalpha-RARalpha retinoic acid receptor complex: RARA, RXRA [ComplexPortal, PDB, SPIKE; PMID 10698945, 14755292; PDB:6xwg, PDB:1dsz]
10. RXRalpha-TRbeta nuclear hormone receptor complex: THRB, RXRA [ComplexPortal, PDB; PMID 1310350, 14755292, 7746322, 21804933; PDB:2nll]
11. RXRalpha-VDR nuclear hormone receptor complex: VDR, RXRA [ComplexPortal, PDB; PMID 24466413, 8164684, 22179700, 20171278, 27184385, 15225774, 14755292; PDB:1ynw]
12. RXRalpha-LXRalpha nuclear hormone receptor complex: RXRA, NR1H3 [ComplexPortal, KEGG-MEDICUS; PMID 16107141, 19167885, 7744246, 25271621, 14755292, 18800767; PDB:2acl, PDB:3fc6, PDB:3fal]
13. RXRalpha-RXRalpha retinoic acid receptor complex: RXRA x2 [ComplexPortal, PDB; PMID 14755292, 10669605, 1309942, 25645674; PDB:6fbq, PDB:6jno, PDB:1g1u, PDB:4n8r, PDB:1by4, PDB:7cfo, PDB:4cn3, PDB:6hn6]